Intestinal infectious diseases

Organism: Homo sapiens
Source: Reactome R-HSA-8942233

Gastroenteritis, also known as infectious diarrhea, is an inflammatory disease of the stomach and small intestine caused by infections by viruses, bacteria, parasites and fungi. Signs and symptoms include diarrhea, vomiting, abdominal pain, fever, lack of energy, and dehydration. Gastroenteritis is usually an acute and self-limiting disease that does not require medication but the preferred method of treatment is oral rehydration therapy. Enterotoxigenic Escherichia coli (ETEC) is one of the leading bacterial causes of gastroenteritis worldwide (Kopic & Geibel 2010, Gonzales-Siles & Sjoling 2016).
References, PMID: 26522129, 22069677

Part of: Uptake and actions of bacterial toxins

Steps:

(1) GUCY2C trimer binds sta1
Equation: Sta1 {L-cystine (cross-link) at 59, L-cystine (cross-link) at 60, L-cystine (cross-link) at 63} [extracellular region] + GUCY2C trimer [plasma membrane] -> GUCY2C trimer:sta1 [plasma membrane]
Inhibited by: Na (NHERF4) [plasma membrane]
Heat-stable enterotoxin receptor (GUCY2C, STAR) is the receptor for the endogenous peptides guanylin (GUCA2A) and uroguanylin (GUCA2B) and E.coli heat-stable enterotoxin (sta1). GUCY2C is an integral membrane protein composed of an extracellular ligand-binding domain, an intracellular domain and a guanylyl cyclase catalytic domain and functions in trimeric form (Vijayachandra et al. 2000). Once activated by its ligands, GUCY2C mediates fluid-ion homeostasis, intestinal inflammation, and cell proliferation in a cGMP-dependent manner (Arshad et al. 2013). In the intestine, E.coli heat-stable enterotoxin (sta1) binding to GUCY2C causes abnormally high levels of intracellular cGMP to be produced resulting in aberrant fluid-ion efflux, leading to secretory diarrhea, the leading cause of infectious diarrhea in humans (Basu et al. 2010, Kopic & Geibel 2010). GUCY2C requires glycosylation for correct ligand binding and cell-surface localisation. When glycosylation is prevented in systematic mutagenesis studies, both ligand binding and localisation were abolished (Arshad et al. 2013).
Na(+)/H(+) exchange regulatory cofactor NHE-RF4 (PDZD3, aka IKEPP, NHERF4) is a regulatory protein that associates with GUCY2C and negatively modulates its heat-stable enterotoxin-mediated activation. PDZD3 is expressed in the intestinal epithelium, where it preferentially accumulates at the apical surface, and there associates with the COOH terminus of GUCY2C (Scott et al. 2002).
Where:
  GUCY2C trimer = complex of 3 GUCY2C
  GUCY2C trimer:sta1 = complex of Sta1 {L-cystine (cross-link) at 59, L-cystine (cross-link) at 60, L-cystine (cross-link) at 63}, GUCY2C trimer
References, PMID: 23269669, 11950846, 11123935, 19960363, 22069677

Genes (2): GUCY2C, NHERF4
Escherichia coli genes: sta1